MNXR162428: Pyoverdine maduration 2

Reaction: Pyoverdine precursor I = Pyoverdine P putida specific
Not balanced or not checked.
Compounds:
- Pyoverdine precursor I (MNXM1094076; biggM:pvdiq)
- Pyoverdine P putida specific (MNXM1094078; biggM:pyovd_kt)

The same reaction in each source database:
- BiGG PYOVDM2 (Pyoverdine maduration 2): Pyoverdine  P putida specific = Pyoverdine precursor I
